WRKY46 regulon
Arabidopsis thaliana, AGRIS AtRegNet

Regulator gene: AT2G46400, WRKY DNA-binding protein 46

Targets (1):
- AT4G28370, RING/U-box superfamily protein: direct, Taylor-Teeples et al. 2014, PMID 25533953
